Butanoate metabolism: steps and enzymes across species

Class: Lipid metabolism. Curated in 42 organisms.

Members:
- D-(-)-3-hydroxybutyrate oligomer hydrolase (EC 3.1.1.22), 27 proteins: (3R)-hydroxybutanoate dimer + H2O = 2 (R)-3-hydroxybutanoate + H(+)
- 3-hydroxybutyryl-CoA dehydrogenase (EC 1.1.1.157), 7 proteins: (3S)-3-hydroxybutanoyl-CoA + NADP(+) = acetoacetyl-CoA + NADPH + H(+)
- Butyrate kinase (EC 2.7.2.7), 5 proteins: butanoate + ATP = butanoyl phosphate + ADP
- Short-chain-enoyl-CoA hydratase (EC 4.2.1.150), 3 proteins: a short-chain (3S)-3-hydroxyacyl-CoA = a short-chain (2E)-enoyl-CoA + H2O
- Phosphate butyryltransferase (EC 2.3.1.19), 2 proteins: butanoyl-CoA + phosphate = butanoyl phosphate + CoA
- Butyryl-CoA:acetate CoA-transferase (EC 2.8.3.-), 2 proteins: butanoate + acetyl-CoA = butanoyl-CoA + acetate; propanoate + acetyl-CoA = propanoyl-CoA + acetate
- Probable 3-hydroxybutyryl-CoA dehydrogenase (EC 1.1.1.157), 2 proteins: (3S)-3-hydroxybutanoyl-CoA + NADP(+) = acetoacetyl-CoA + NADPH + H(+)
- Acyl-CoA dehydrogenase, short-chain specific (EC 1.3.8.1), 1 protein: butanoyl-CoA + oxidized [electron-transfer flavoprotein] + H(+) = (2E)-butenoyl-CoA + reduced [electron-transfer flavoprotein]; a short-chain 2,3-saturated fatty acyl-CoA + oxidized [electron-transfer flavoprotein] + H(+) = a short-chain (2E)-enoyl-CoA + reduced [electron-transfer flavoprotein]
- Butyrate kinase 1 (EC 2.7.2.7), 1 protein: butanoate + ATP = butanoyl phosphate + ADP
- Butyrate kinase 2 (EC 2.7.2.7), 1 protein: butanoate + ATP = butanoyl phosphate + ADP
- EtfAB:quinone oxidoreductase (EC 1.18.-.-), 1 protein
- Probable butyrate:acetyl-CoA coenzyme A-transferase (EC 2.8.3.-), 1 protein: butanoate + acetyl-CoA = butanoyl-CoA + acetate
- Butyryl-CoA dehydrogenase Swol_1933 (EC 1.3.8.1), 1 protein: butanoyl-CoA + oxidized [electron-transfer flavoprotein] + H(+) = (2E)-butenoyl-CoA + reduced [electron-transfer flavoprotein]; a short-chain 2,3-saturated fatty acyl-CoA + oxidized [electron-transfer flavoprotein] + H(+) = a short-chain (2E)-enoyl-CoA + reduced [electron-transfer flavoprotein]
- Acetyl-CoA acetyltransferase (EC 2.3.1.9), 1 protein: 2 acetyl-CoA = acetoacetyl-CoA + CoA
- 3-hydroxybutyryl-CoA dehydrogenase (EC 1.1.1.35), 1 protein: 3-hydroxybutanoyl-CoA + NAD(+) = acetoacetyl-CoA + NADH + H(+); a (3S)-3-hydroxyacyl-CoA + NAD(+) = a 3-oxoacyl-CoA + NADH + H(+)
- Crotonyl-CoA hydratase (EC 4.2.1.150), 1 protein: 3-hydroxybutanoyl-CoA = (2E)-butenoyl-CoA + H2O; a short-chain (3S)-3-hydroxyacyl-CoA = a short-chain (2E)-enoyl-CoA + H2O
- Butyryl-CoA dehydrogenase Swol_2052 (EC 1.3.8.1), 1 protein: butanoyl-CoA + oxidized [electron-transfer flavoprotein] + H(+) = (2E)-butenoyl-CoA + reduced [electron-transfer flavoprotein]; a short-chain 2,3-saturated fatty acyl-CoA + oxidized [electron-transfer flavoprotein] + H(+) = a short-chain (2E)-enoyl-CoA + reduced [electron-transfer flavoprotein]
- Electron transfer flavoprotein subunit alpha, 1 protein
- Electron transfer flavoprotein subunit beta, 1 protein
